Dgkh (MGI:MGI:2444188)
Organism: Mus musculus
Type: Gene Ontology causal activity model

Annotated activities:
- Dgkh has ATP-dependent diacylglycerol kinase activity [GO_REF:0000008]
- Dgkh acts causally upstream of or within diacylglycerol metabolic process [GO_REF:0000008]
- Dgkh has protein homodimerization activity [GO_REF:0000008]
Other statements:
- Dgkh (located in cytoplasm) [GO_REF:0000008]
- Dgkh (located in endosome) [GO_REF:0000008]